Organism: Burkholderia mallei (strain NCTC 10247)

Sub-pathway: protein N(6)-(lipoyl)lysine from octanoyl-[acyl-carrier-protein]
Step 1 of 2: Octanoyltransferase, gene lipB (BMA10247_3187), UniProt A3MR18, EC 2.3.1.181
  octanoyl-[ACP] + L-lysyl-[protein] = N(6)-octanoyl-L-lysyl-[protein] + holo-[ACP] + H(+) [RHEA:17665]
  Location: Cytoplasm
  Evidence for the pathway: by sequence model
Step 2 of 2: Lipoyl synthase, gene lipA (BMA10247_3186), UniProt A3MR17, EC 2.8.1.8
  [[Fe-S] cluster scaffold protein carrying a second [4Fe-4S](2+) cluster] + N(6)-octanoyl-L-lysyl-[protein] + 2 oxidized [2Fe-2S]-[ferredoxin] + 2 S-adenosyl-L-methionine + 4 H(+) = [[Fe-S] cluster scaffold protein] + N(6)-[(R)-dihydrolipoyl]-L-lysyl-[protein] + 4 Fe(3+) + 2 hydrogen sulfide + 2 5'-deoxyadenosine + 2 L-methionine + 2 reduced [2Fe-2S]-[ferredoxin] [RHEA:16585]
  Cofactors: [4Fe-4S] cluster
  Location: Cytoplasm
  Evidence for the pathway: by sequence model

Pathway: protein lipoylation via endogenous pathway (protein modification) in Burkholderia mallei (strain NCTC 10247).
